Ortholog: Nif-specific regulatory protein
KEGG ortholog K02584
Symbol: nifA

[Pathways]
* Two-component system (map02020)

[Functional classification]
* KEGG Orthology (KO) > Brite Hierarchies > Protein families: genetic information processing > Transcription factors
* Transcription factors > Prokaryotic type > Helix-turn-helix > Other families

[Cross-references]
* COG: COG3604
